N(alpha)-t-Butoxycarbonyl-L-leucine
KEGG compound C04301

[Properties]
- Formula: C11H21NO4
- Exact mass: 231.1471
- Mol weight: 231.2887

[Cross-references]
- PubChem: 6960
- ChEBI: 28702
- PDB-CCD: BL2[PDBj]
- NIKKAJI: J184.523C
